TsrR - Shewanellaceae
Shewanellaceae, RegPrecise 3

Biological process: Thiosulfate reduction
Effector: Thiosulfate
Regulator family: [Other]
Regulator type: Transcription factor
Genomes: Shewanella sp MR-4 (14 genes); Shewanella sp MR-7 (14 genes); Shewanella sp ANA-3 (9 genes); Shewanella oneidensis MR-1 (14 genes); Shewanella piezotolerans WP3 (14 genes); Shewanella putrefaciens CN-32 (12 genes); Shewanella loihica PV-4 (14 genes); Shewanella sp W3-18-1 (12 genes); Shewanella woodyi ATCC 51908 (25 genes); Shewanella pealeana ATCC 700345 (25 genes); Shewanella sediminis HAW-EB3 (25 genes); Shewanella halifaxensis HAW-EB4 (25 genes)
Most common sites: GTTTTTTTAGATCTAAAAAAAC, TTTTTTTTATAACTAAAACAGG, GCTTTTTTACTTCTAAAAAACA, TGTTTTTTAGAAGTAAAAAAGC, CCTGTTTTAGTTATAAAAAAAA, TGATTTTTATATCTAAAAAGAT

Regulated gene orthologs, most conserved first:
- ccmF-2 (Cytochrome c heme lyase subunit CcmF): 12 of 12 genomes (Shewmr4_0487, Shewmr7_3543, Shewana3_0488, SO0478, swp_4658, Sputcn32_3365, Shew_0347, Sputw3181_0576, Swoo_4478, Spea_0478, Ssed_0481, Shal_0550)
- ccmL (Cytochrome c heme lyase subunit CcmL): 12 of 12 genomes (Shewmr4_0486, Shewmr7_3544, Shewana3_0487, SO0477, swp_4659, Sputcn32_3366, Shew_0346, Sputw3181_0575, Swoo_4479, Spea_0477, Ssed_0480, Shal_0549)
- ccmH (Thioredoxin): 12 of 12 genomes (Shewmr4_0485, Shewmr7_3545, Shewana3_0486, SO0476, swp_4660, Sputcn32_3367, Shew_0345, Sputw3181_0574, Swoo_4480, Spea_0476, Ssed_0479, Shal_0548)
- tsrA (Predicted thiosulfate respiratory reductase, cytochrome c-552/4 subunit TsrA): 12 of 12 genomes (Shewmr4_0488, Shewmr7_3542, Shewana3_0489, SO0479, swp_4657, Sputcn32_3364, Shew_0348, Sputw3181_0577, Swoo_4477, Spea_0503, Ssed_0493, Shal_0551)
- tsrB (Predicted thiosulfate respiratory reductase, rhodanese domain protein TsrB): 12 of 12 genomes (Shewmr4_0489, Shewmr7_3541, Shewana3_0490, SO0480, swp_4656, Sputcn32_3363, Shew_0349, Sputw3181_0578, Swoo_4476, Spea_0504, Ssed_0494, Shal_0552)
- tsrC (Predicted thiosulfate respiratory reductase maturation protein TsrC, peptidyl-prolyl cis-trans isomerase): 12 of 12 genomes (Shewmr4_0490, Shewmr7_3540, Shewana3_0491, SO0481, swp_4655, Sputcn32_3362, Shew_0350, Sputw3181_0579, Swoo_4475, Spea_0505, Ssed_0495, Shal_0553)
- tsrD (Predicted thiosulfate respiratory reductase maturation protein TsrD, cytochrome c-type heme lyase): 12 of 12 genomes (Shewmr4_0491, Shewmr7_3539, Shewana3_0492, SO0482, swp_4654, Sputcn32_3361, Shew_0351, Sputw3181_0580, Swoo_4474, Spea_0506, Ssed_0496, Shal_0554)
- tsrG (Predicted thiosulfate respiratory reductase maturation protein, outer-membrane lipoprotein TsrG): 11 of 12 genomes (Shewmr4_0494, Shewmr7_3536, SO0485, swp_4651, Sputcn32_3360, Shew_0354, Sputw3181_0581, Swoo_4471, Spea_0509, Ssed_0499, Shal_0557)
- tsrH (Predicted thiosulfate respiratory reductase maturation protein TsrH): 11 of 12 genomes (Shewmr4_0495, Shewmr7_3535, SO0486, swp_4649, Sputcn32_3359, Shew_0355, Sputw3181_0582, Swoo_4470, Spea_0510, Ssed_0500, Shal_0558)
- tsrI (Predicted thiosulfate respiratory reductasematuration protein TsrI (ATPase)): 11 of 12 genomes (Shewmr4_0496, Shewmr7_3534, SO0487, swp_4648, Sputcn32_3358, Shew_0356, Sputw3181_0583, Swoo_4469, Spea_0511, Ssed_0501, Shal_0559)
- tsrY (Predicted thiosulfate respiratory reductase maturation transmembrane protein TsrJ): 11 of 12 genomes (Shewmr4_0497, Shewmr7_3533, SO0488, swp_4647, Sputcn32_3357, Shew_0357, Sputw3181_0584, Swoo_4468, Spea_0512, Ssed_0502, Shal_0560)
- tsrR (Predicted transcriptional regulator, winged HTH domain): 11 of 12 genomes (Shewmr4_0498, Shewmr7_3532, SO0490, swp_4644, Sputcn32_3356, Shew_0358, Sputw3181_0585, Swoo_4467, Spea_0513, Ssed_0503, Shal_0561)
- tsrE (Predicted thiosulfate respiratory reductase, 4Fe-4S protein TsrE): 10 of 12 genomes (Shewmr4_0492, Shewmr7_3538, Shewana3_0493, SO0483, swp_4653, Shew_0352, Swoo_4473, Spea_0507, Ssed_0497, Shal_0555)
- tsrF (Predicted thiosulfate respiratory reductase, integral transmembrane protein TsrF): 10 of 12 genomes (Shewmr4_0493, Shewmr7_3537, Shewana3_0494, SO0484, swp_4652, Shew_0353, Swoo_4472, Spea_0508, Ssed_0498, Shal_0556)
